Dioxin degradation

ModelSEED model template for mycobacteria. Each reaction is followed by the functional roles that bring it into a model.

NADH + O2 + H+ + 4-Chlorobiphenyl <=> NAD + cis-2,3-Dihydro-2,3-dihydroxy-4'-chlorobiphenyl (rxn03573; conditional)
  requires: biphenyl 2,3-dioxygenase (EC 1.14.12.18)
NAD + cis-2,3-Dihydro-2,3-dihydroxy-4'-chlorobiphenyl <=> NADH + H+ + 2,3-Dihydroxy-4'-chlorobiphenyl (rxn03556; conditional)
  requires: cis-2,3-dihydrobiphenyl-2,3-diol dehydrogenase (EC 1.3.1.56)
O2 + 2,3-Dihydroxy-4'-chlorobiphenyl <=> H+ + 2-Hydroxy-6-oxo-6-(4'-chlorophenyl)-hexa-2,4-dienoate (rxn03559; conditional)
  requires: biphenyl-2,3-diol 1,2-dioxygenase (EC 1.13.11.39)
H2O + 2-Hydroxy-6-oxo-6-(4'-chlorophenyl)-hexa-2,4-dienoate <=> H+ + Oxopent-4-enoate + 4-Chlorobenzoate (rxn03660; conditional)
NADPH + O2 + H+ + 4-Chlorobiphenyl <=> NADP + cis-2,3-Dihydro-2,3-dihydroxy-4'-chlorobiphenyl (rxn03574; conditional)
  requires: biphenyl 2,3-dioxygenase (EC 1.14.12.18)
NADH + O2 + H+ + Biphenyl <=> NAD + cis-2,3-Dihydro-2,3-dihydroxybiphenyl (rxn03575; conditional)
  requires: biphenyl 2,3-dioxygenase (EC 1.14.12.18)
NAD + cis-2,3-Dihydro-2,3-dihydroxybiphenyl <=> NADH + H+ + 3-Phenylcatechol (rxn03554; conditional)
  requires: cis-2,3-dihydrobiphenyl-2,3-diol dehydrogenase (EC 1.3.1.56)
O2 + 3-Phenylcatechol <=> H+ + 2,6-Dioxo-6-phenylhexa-3-enoate (rxn02478; conditional)
  requires: biphenyl-2,3-diol 1,2-dioxygenase (EC 1.13.11.39)
H2O + 2,6-Dioxo-6-phenylhexa-3-enoate <=> H+ + Benzoate + Oxopent-4-enoate (rxn01898; conditional)
NADPH + O2 + H+ + Biphenyl <=> NADP + cis-2,3-Dihydro-2,3-dihydroxybiphenyl (rxn03576; conditional)
  requires: biphenyl 2,3-dioxygenase (EC 1.14.12.18)
NADH + O2 + H+ + Carbazole <=> NAD + 2'-Aminobiphenyl-2,3-diol (rxn03714; conditional)
O2 + 2'-Aminobiphenyl-2,3-diol <=> H+ + 2-Hydroxy-6-oxo-(2'-aminophenyl)-hexa-2,4-dienoate (rxn03715; gapfilling)
H2O + 2-Hydroxy-6-oxo-(2'-aminophenyl)-hexa-2,4-dienoate <=> H+ + Anthranilate + Oxopent-4-enoate (rxn03666; conditional)
NADH + O2 + H+ + Dibenzofuran <=> NAD + 2,2',3-Trihydroxybiphenyl (rxn03734; conditional)
O2 + 2,2',3-Trihydroxybiphenyl <=> H+ + 2-Hydroxy-6-oxo-6-(2-hydroxyphenyl)-hexa-2,4-dienoate (rxn03711; gapfilling)
H2O + 2-Hydroxy-6-oxo-6-(2-hydroxyphenyl)-hexa-2,4-dienoate <=> H+ + Oxopent-4-enoate + SALC (rxn03661; conditional)
NADH + O2 + H+ + Dibenzo-p-dioxin <=> NAD + 2,2',3-Trihydroxydiphenylether (rxn03739; conditional)
O2 + 2,2',3-Trihydroxydiphenylether <=> H+ + 2-Hydroxy-6-oxo-6-(2-hydroxyphenoxy)-hexa-2,4-dienoate (rxn03713; gapfilling)
H2O + 2-Hydroxy-6-oxo-6-(2-hydroxyphenoxy)-hexa-2,4-dienoate <=> H+ + Catechol + 2-Hydroxymuconate (rxn03662; conditional)
NADPH + O2 + H+ + Carbazole => NADP + 2'-Aminobiphenyl-2,3-diol (rxn16354; gapfilling)